Organism: Mus musculus

Receptors in cell-cell communication lists:
- Klrb1 (Killer cell lectin-like receptor subfamily B member 1): listed by CellChatDB v2; CLEC signalling; cell-cell contact; PMID 24223577
- Klrb1a (Killer cell lectin-like receptor subfamily B member 1A): listed by CellChatDB v2; CLEC signalling; cell-cell contact; PMID 24223577
- Klrb1b (Killer cell lectin-like receptor subfamily B member 1B allele A): listed by CellChatDB v2; CLEC signalling; cell-cell contact; PMID 24223577
- Klrb1c (Killer cell lectin-like receptor subfamily B member 1C): listed by CellChatDB v2; CLEC signalling; cell-cell contact; PMID 24223577
- Klrb1f (Killer cell lectin-like receptor subfamily B member 1F): listed by CellChatDB v2; CLEC signalling; cell-cell contact; PMID 24223577

Ligand: Clec2g
Protein name: C-type lectin domain family 2 member G